Pathway figure: Non-targeted metabolomics unravels a media-dependent prodiginines production pathway in Streptomyces coelicolor A3(2)
Paper: Non-targeted metabolomics unravels a media-dependent prodiginines production pathway in Streptomyces coelicolor A3(2). Yonghwan Lim, et al. PLoS One. 2018;13(11):e0207541. PMC6261592, F5

Caption: Primary and secondary metabolite data derived from GC-TOF-MS and UPLC-Q-TOF-MS, respectively. Data were normalized based on the growth rates () of S. coelicolor A3(2) in R2YE medium and were scaled to internal standards using methyl nonadecanoate (for GC-TOF-MS analysis) and adenosine 5′-monophosphate monohydrate (for UPLC-Q-TOF-MS). Metabolite data was selected by VIP values (> 0.7). The pathway map was modified from the Kyoto Encyclopedia of Genes and Genomes (KEGG) (http://www.genome.jp/kegg/). Fold change was normalized to an average of all values and is shown as blue (0) to red (2).
